Caption: Ca2+ channels and pumps that have been immunolocalized in mammalian sperm. Arrows indicate the most common direction of Ca2+ movement caused by these entities in most cell types. The chief channels and pumps involved in hyperactivation are CatSper channels and PMCA, which are indicated by large arrows. Others that have been identified include the following: sarcoplasmic/endoplasmic reticular Ca2+ ATPase (SERCA), IP3-gated channels (IP3); voltage-operated Ca2+channels (VOCC), TRPC Ca2+ channels, secretory pathway Ca2+ ATPase (SPCA), NCX, mitochondrial uniporter (MCU) and CNG Ca2+ channels.
Paper: Mathematical modeling of calcium signaling during sperm hyperactivation. S.D. Olson, et al. Mol Hum Reprod. 2011 Aug;17(8):500-510. PMC3136204, F1
Pathway figure: Ca2+ channels and pumps that have been immunolocalized in mammalian sperm
